Regulon: QorR regulon
Species: Streptomyces avermitilis MA-4680
Database: RegPrecise 3
Biological process: Energy metabolism
Regulator family: HxlR
Regulator locus tag: SAV_4875
Regulog: QorR - Streptomycetaceae
Regulator type: Transcription factor
Regulation mode: repressor
Size: 3 genes in 2 operons
Method: comparative genomics reconstruction; positions are relative to the first gene's start codon

Regulated operons:
- qorR. Site: GCACTAACTCAGCGAAAGTAC at -44 (score 6). Genes: qorR (SAV_4875): Redox-sensing transcriptional regulator QorR, HxlR family.
- qorD-qorB. Site: GTACTTTCGCTGAGTTAGTGC at -66 (score 6). Genes: qorD (SAV_4874): NADPH:quinone oxidoreductase 2, possible protective/detoxification role; qorB (SAV_4873): Quinone oxidoreductase 2, NAD(P)H dependent (EC 1.6.5.2).
